Pathway figure: Human N-glycosylation pathway
Paper: Context-dependent MAN1A1 protein expression in metastatic breast cancer progression predicts patient survival. Nicole M. Jenkinson, et al. BMC Cancer. 2026;26(NA). PMC12781482, F1
Automatic matches of the figure's words to Homo sapiens gene names (unchecked): ALG12, ALG9, ALG6, ALG10, DOLK, DPAGT1, ALG3, RFT1, ALG13, ALG1, MGAT5, MGAT2, MOGS, GANAB, MAN1B1, MAN1A1, MGAT1, MAN1A2, MAN1C1, MAN2A1, MAN2A2

Caption: Overview of human N-glycosylation pathway. A Building of N-glycans starts in the endoplasmic reticulum (EndoR), flipped to the EndoR lumen by oligosaccharyltransferase (OST) complex, then added to growing polypeptide chain. Glucose residues are then removed during protein folding check involving calnexin and calreticulin. B First mannose residue is removed by EndoR α-mannosidase (MAN1B1), before glycosylated protein is sent to Golgi complex. C Three more mannose residues are removed by Golgi α-mannosidase I (includes MAN1A1, MAN1A2, and MAN1A3/MAN1C1) before hybrid N-glycans can be formed by N-acetylglucosaminyltransferase 1 (MGAT1). If mannose residues are not trimmed, only high mannose N-glycans are formed. D After formation of hybrid N-glycans, they can be further differentiated by adding various sugars to GlcNAcylated arm. E Instead of hybrid N-glycan differentiation, glycans can have further mannose residues trimmed by Golgi α-mannosidase II (MAN2A1, MAN2A2), forming complex N-glycan by MGAT2. Complex N-glycans can be further branched and differentiated. Enzymes shown using their gene name. Glycans represented in Symbol Nomenclature for Glycans (SNFG) format
